Mad2l1: innate immunity interactions
Curated in InnateDB. Organism: Mus musculus.

Eed interacts with Mad2l1 (physical association). coimmunoprecipitation, stem cell, embryo, PMID 24457600; affinity chromatography technology, PMID 24457600